Curated chemical-gene interactions, Comparative Toxicogenomics Database
Organism: Salmo salar

Effects on cell and tissue processes:
- [Dichlorodiphenyl Dichloroethylene affects lipid metabolic process] which results in increased abundance of the compound, in Hepatocytes, Cells, Cultured (PMID 29148584)

Compound: Taurocholic Acid (MeSH D013656)
